Reaction: 2 H(+) [side 1] + 2 ADP [side 1] + 3 acetylcholine [side 2] + 2 phosphate [side 1] = 2 ATP [side 1] + 3 acetylcholine [side 1] + 2 H2O [side 1]
Mass and charge balanced. Transport between compartments.
Compounds:
- H(+) (MNXM1; mnx:PROTON), H, charge 1, SMILES [H+]
- ADP (MNXM40333; chebi:456216), C10H12N5O10P2, charge -3, SMILES NC1=NC=NC2=C1N=CN2[C@@H]1O[C@H](COP(=O)([O-])OP(=O)([O-])[O-])[C@@H](O)[C@H]1O
- acetylcholine (MNXM793; chebi:15355), C7H16NO2, charge 1, SMILES CC(=O)OCC[N+](C)(C)C
- phosphate (MNXM9; chebi:43474), HO4P, charge -2, SMILES [H]OP(=O)([O-])[O-]
- ATP (MNXM3; chebi:30616), C10H12N5O13P3, charge -4, SMILES NC1=NC=NC2=C1N=CN2[C@@H]1O[C@H](COP(=O)([O-])OP(=O)([O-])OP(=O)([O-])[O-])[C@@H](O)[C@H]1O
- H2O (WATER; mnx:WATER), H2O, charge 0, SMILES [H]O[H]

The same reaction in each source database:
- BiGG: 2 ADP C10H12N5O10P2 [cytosol] + 2 H+ [cytosol] + 2 Phosphate [cytosol] + 3 Acetylcholine [extracellular] = 2 ATP C10H12N5O13P3 [cytosol] + 2 H2O H2O [cytosol] + 3 Acetylcholine [cytosol]

Names: Acetylcholine secretion via secretory vesicle (ATP driven)

Source identifiers: BiGG ACHVESSEC
MetaNetX MNXR95266
